Cross talk between SA and 1O2-induced signaling
Singlet Oxygen Generation and Signaling in Higher Plants. Huan Zhao, et al. Int J Mol Sci. 2026 Feb;27(3). PMC12898417, F3

The cross talk between SA and 1O2-induced signaling. SA is synthesized through two distinct pathways—the ICS pathway and the PAL pathway—both originating from chorismate in the chloroplast, with final biosynthesis occurring in the cytosol. Under high light stress, β-CC enhances plant tolerance by upregulating ICS1 expression and promoting SA biosynthesis, accompanied by associated changes in nuclear gene expression. In pcd8 RNAi mutants, the accumulation of 1O2 stimulates biosynthesis of SA in an EX1-dependent manner. In the flu mutant, upon 1O2 release, SA-responsive genes are strongly induced, activating a complex stress-response program in which EDS1 plays a key role
